Cltc: innate immunity interactions
Curated in InnateDB. Organism: Mus musculus.

ACAP1 physically interacts with Cltc (physical interaction). anti tag coimmunoprecipitation, fibroblast, embryonic fibroblast cell line, PMID 17664335
Eed interacts with Cltc (physical association). coimmunoprecipitation, stem cell, embryo, PMID 24457600; affinity chromatography technology, PMID 24457600